Pathway figure: Model for phosphoinositide-3-kinase (PI3K)-dependent opponent input to rodent olfactory receptor neurons (ORNs)
Paper: Odorant-Specific Modes of Signaling in Mammalian Olfaction. Barry W. Ache. Chem Senses. 2010 Sep;35(7):533-539. PMC2924424, Figure 2

Caption: Potential model for phosphoinositide-3-kinase (PI3K)-dependent opponent input to rodent olfactory receptor neurons (ORNs). One component of a binary odorant mixture (yellow circles) excites the cell through the canonical cyclic nucleotide signaling pathway: the olfactory receptor (OR) activates a G-protein (Gαolf), which in turn activates adenylyl cyclase (AC3) to produce cyclic adenosine monophosphate (cAMP) that activates the olfactory cyclic nucleotide gated channel (CNGC). The other component (blue stars), potentially binding to the same OR, inhibits the cell by activating phosphoinositide 3-kinase (PI3K) through the beta/gamma subunit of the same or still unknown G-protein. Activation of PI3K produces phosphatidylinositol (3,4,5) trisphosphate (PIP3), which negatively regulates sensitivity of the CNGC to cAMP and reduces the net output of the ORN. The involvement of phospholipase C (PLC, faded) to produce inositol-1,4,5-phosphate (IP3) and diacylglycerol (DAG) remains to be explored.
